octaketide-[ansamitomycin PKS] (cpd48888) in ModelSEED biochemistry

formula C39H59N4O14PR2S, charge 0; SMILES *[NH2+][C@@H](COP(=O)([O-])OCC(C)(C)[C@@H](O)C(=O)NCCC(=O)NCCSC(=O)CC(O)/C(C)=C/C(C)C(O)CC(=O)/C(=C/C=C/C(C)Cc1cc(N)cc(O)c1)OC)C(*)=O

MetaCyc Proansamitocin-intermediate-PKS

Formed in:
- 7 NADPH + 15 H+ + 3 Malonyl-CoA + 3 Methylmalonyl-CoA + 3-amino-5-hydroxybenzoyl-[polyketide synthase] + a (2R)-2-methoxymalonyl-[acp] <=> 4 H2O + 7 NADP + 6 CoA + 7 CO2 + ACP + octaketide-[ansamitomycin PKS] (rxn57365)
Consumed in:
- octaketide-[ansamitomycin PKS] <=> Proansamitocin + Polyketide-ACP-Proteins (rxn57645)